Organism: Campylobacter lari (strain RM2100 / D67 / ATCC BAA-1060)

Member: Elongation factor P, gene efp (Cla_1187), UniProt B9KD70
  Location: Cytoplasm
  Function: Involved in peptide bond synthesis. Stimulates efficient translation and peptide-bond synthesis on native or reconstituted 70S ribosomes in vitro. Probably functions indirectly by altering the affinity of the ribosome for aminoacyl-tRNA, thus increasing their reactivity as acceptors for peptidyl transferase.
  Evidence for the pathway: by sequence model

Pathway: polypeptide chain elongation (protein biosynthesis) in Campylobacter lari (strain RM2100 / D67 / ATCC BAA-1060).
